Reaction: (6Z,9Z,12Z,15Z)-octadecatetraenoyl-CoA + malonyl-CoA + 3 H(+) + 2 NADPH = (8Z,11Z,14Z,17Z)-eicosatetraenoyl-CoA + CO2 + 2 NADP(+) + CoA + H2O
Mass and charge balanced.
Compounds:
- (6Z,9Z,12Z,15Z)-octadecatetraenoyl-CoA (MNXM1103967; chebi:71489), C39H58N7O17P3S, charge -4, SMILES CC/C=C\C/C=C\C/C=C\C/C=C\CCCCC(=O)SCCNC(=O)CCNC(=O)[C@H](O)C(C)(C)COP(=O)([O-])OP(=O)([O-])OC[C@H]1O[C@@H](N2C=NC3=C2N=CN=C3N)[C@H](O)[C@@H]1OP(=O)([O-])[O-]
- malonyl-CoA (MNXM1106093; chebi:57384), C24H33N7O19P3S, charge -5, SMILES CC(C)(COP(=O)([O-])OP(=O)([O-])OC[C@H]1O[C@@H](N2C=NC3=C2N=CN=C3N)[C@H](O)[C@@H]1OP(=O)([O-])[O-])[C@@H](O)C(=O)NCCC(=O)NCCSC(=O)CC(=O)[O-]
- H(+) (MNXM1; mnx:PROTON), H, charge 1, SMILES [H+]
- NADPH (MNXM738702; chebi:57783), C21H26N7O17P3, charge -4, SMILES NC(=O)C1=CN([C@@H]2O[C@H](COP(=O)([O-])OP(=O)([O-])OC[C@H]3O[C@@H](N4C=NC5=C4N=CN=C5N)[C@H](OP(=O)([O-])[O-])[C@@H]3O)[C@@H](O)[C@H]2O)C=CC1
- (8Z,11Z,14Z,17Z)-eicosatetraenoyl-CoA (MNXM1104574; chebi:74265), C41H62N7O17P3S, charge -4, SMILES CC/C=C\C/C=C\C/C=C\C/C=C\CCCCCCC(=O)SCCNC(=O)CCNC(=O)[C@H](O)C(C)(C)COP(=O)([O-])OP(=O)([O-])OC[C@H]1O[C@@H](N2C=NC3=C2N=CN=C3N)[C@H](O)[C@@H]1OP(=O)([O-])[O-]
- CO2 (MNXM13; chebi:16526), CO2, charge 0, SMILES O=C=O
- NADP(+) (MNXM5; chebi:58349), C21H25N7O17P3, charge -3, SMILES NC(=O)C1=CC=C[N+]([C@@H]2O[C@H](COP(=O)([O-])OP(=O)([O-])OC[C@H]3O[C@@H](N4C=NC5=C4N=CN=C5N)[C@H](OP(=O)([O-])[O-])[C@@H]3O)[C@@H](O)[C@H]2O)=C1
- CoA (MNXM727276; chebi:57287), C21H32N7O16P3S, charge -4, SMILES CC(C)(COP(=O)([O-])OP(=O)([O-])OC[C@H]1O[C@@H](N2C=NC3=C2N=CN=C3N)[C@H](O)[C@@H]1OP(=O)([O-])[O-])[C@@H](O)C(=O)NCCC(=O)NCCS
- H2O (WATER; mnx:WATER), H2O, charge 0, SMILES [H]O[H]

The same reaction in each source database:
- BiGG: CO2 CO2 + Coenzyme A + H2O H2O + 2 Nicotinamide adenine dinucleotide phosphate + Eicosatetranoyl coenzyme A = 3 H+ + Malonyl CoA C24H33N7O19P3S + 2 Nicotinamide adenine dinucleotide phosphate - reduced + Stearidonyl coenzyme A

Names: Fatty-acyl-CoA elongation (n-C20:4CoA)

Source identifiers: BiGG FAEL184_cho
MetaNetX MNXR99221
